The Choline/Ethanolaminephosphotransferase 1 (CEPT1) Family (TC 4.F.1)

Transporter Classification Database family. Class 4: Group Translocators; subclass 4.F: . 16 transport systems.

4.F.1.1.1  Choline/Ethanolamine phosphotransferase phospholipid flipping group translocator, CEPT1, of 416 aas and 8 - 10 TMSs (Henneberry et al. 2000).
  Example: CEPT1 of Homo sapiens
  Substrates: triphosphate(5-)
  Protein: CEPT1 (Q9Y6K0) - Choline/ethanolaminephosphotransferase 1 - Homo sapiens (Human) - 8 TMS - Endoplasmic reticulum membrane / Multi-pass membrane protein

4.F.1.1.2  Amino alcohol phosphotransferase, AAPT of 389 aas and 8 TMSs. Catalyzes both phosphatidylcholine and phosphatidylethanolamine biosynthesis from CDP-choline and CDP-ethanolamine, respectively. Has a higher cholinephosphotransferase activity than ethanolaminephosphotransferase activity (Dewey et al. 1994).
  Example: AAPT1 of Arabidopsis thaliana (Mouse-ear cress)
  Substrates: triphosphate(5-)
  Protein: AAPT1 (O82567) - Choline/ethanolaminephosphotransferase 1 - Arabidopsis thaliana (Mouse-ear cress) - 8 TMS - Membrane / Multi-pass membrane protein

4.F.1.1.3  Putative choline/ethanolamine phosphotransferase (CEPT) of 417 aas and 8 - 10 TMSs
  Example: CEPT of Leishmania infantum
  Substrates: triphosphate(5-)
  Protein: A4IE03 - Putative choline/ethanolamine phosphotransferase (CEPT) - Leishmania infantum - 10 TMS

4.F.1.1.4  Uncharacterized protein of 380 aas and 8 - 11 TMSs
  Example: UP of Paramecium tetraurelia
  Protein: GSPATT00003954001 (A0ECR8) - Uncharacterized protein - Paramecium tetraurelia - 11 TMS

4.F.1.1.5  CDP-alcohol phosphatidyltransferase, CAPT, of 244 aas and 8 TMSs in a 2 + 2 + 2+ 2 arrangement.
  Example: CAPT of Marinobacter excellens
  Protein: WP_061331047 - WP_061331047.1 CDP-alcohol phosphatidyltransferase family protein - Marinobacter excellens - 8 TMS

4.F.1.1.6  Uncharacterized protein of 377 aas and 6 TMSs
  Example: UP of Novosphingobium tardaugens
  Protein: U2ZTT2 - Uncharacterized protein - Novosphingobium tardaugens NBRC 16725 - 4 TMS

4.F.1.1.7  CDP-diacylglycerol--glycerol-3-phosphate 3-phosphatidyltransferase, PgsA of 189 aas and 6 TMSs
  Example: PgsA of Leifsonia xyli
  Substrates: phosphate(3-)
  Protein: Q6ADZ6 - CDP-diacylglycerol--glycerol-3-phosphate 3-phosphatidyltransferase - Leifsonia xyli subsp. xyli (strain CTCB07) - 5 TMS

4.F.1.1.8  CDP-diacylglycerol--glycerol-3-phosphate 3-phosphatidyltransferase, PgsA, of 186 aas and 6 TMSs
  Example: PgsA of Pseudomonas fluorescens
  Substrates: phosphate(3-)
  Protein: K0WKG7 - CDP-diacylglycerol--glycerol-3-phosphate 3-phosphatidyltransferase - Pseudomonas fluorescens R124 - 6 TMS

4.F.1.1.9  Uncharacterized protein of 302 aas and 7 TMSs
  Example: UP of Planctomycetes bacterium (groundwater metagenome)
  Protein: TAJ02730 - TAJ02730.1 hypothetical protein EPO68_17925 - Planctomycetes bacterium - 7 TMS

4.F.1.2.1  Uncharacterized protein of 230 aas and 6 TMSs
  Example: UP of Sphingobium japonicum
  Protein: N1MXH3 - Uncharacterized protein - Sphingobium japonicum BiD32 - 6 TMS

4.F.1.2.2  Uncharacterized protein of 268 aas and 6 TMSs
  Example: UP of Paraprevotella clara
  Protein: G5SQC7 - Uncharacterized protein - Paraprevotella clara YIT 11840 - 6 TMS

4.F.1.3.1  CDP-alcohol phosphatidyltransferase, CAPT, of 189 aas and 4 TMSs
  Example: CAPT of Thermococcus kodakarensis (Pyrococcus kodakaraensis)
  Substrates: phosphate(3-)
  Protein: Q5JEG6 - CDP-alcohol phosphatidyltransferase - Thermococcus kodakarensis (strain ATCC BAA-918 / JCM 12380 / KOD1) - 4 TMS

4.F.1.3.2  CDP-alcohol phosphatidyltransferase, CAPT, of 210 aas and 5 - 7 TMSs
  Example: CAPT of Terriglobus saanensis
  Substrates: phosphate(3-)
  Protein: E8V3S2 - CDP-alcohol phosphatidyltransferase - Terriglobus saanensis (strain ATCC BAA-1853 / DSM 23119 / SP1PR4) - 5 TMS

4.F.1.3.3  CDP-diacylglycerol-glycerol-3-phosphate 3-phosphatidyltransferase, PgsA of 201 aas and 6 TMSs
  Example: PgsA of E. coli
  Substrates: phosphate(3-)
  Protein: D6I8Y6 - CDP-diacylglycerol-glycerol-3-phosphate 3-phosphatidyltransferase - Escherichia coli B185 - 6 TMS

4.F.1.3.4  CDP-diacylglycerol-glycerol-3-phosphate 3-phosphatidyltransferase, PgsA, of 202 aas and 6 probable TMSs.
  Example: PgsA of Halalkalicoccus jeotgali
  Substrates: phosphate(3-)
  Protein: D8J2B2 - CDP-diacylglycerol--glycerol-3-phosphate 3-phosphatidyltransferase - Halalkalicoccus jeotgali (strain DSM 18796 / CECT 7217 / JCM 14584 / KCTC 4019 / B3) - 4 TMS

4.F.1.3.5  Uncharacterized protein of 308 aas and 4 - 5 TMSs
  Example: UP of Ignavibacteria bacterium
  Protein: OIO15329.1 - hypothetical protein AUJ54_12960 - Ignavibacteria bacterium CG1_02_37_35 - 4 TMS